One subsystem of Sco-GEM, a genome-scale metabolic model of Streptomyces coelicolor A3(2): 1 reaction and 1 gene.
The model file names no subsystems; reactions are grouped by the subsystem or pathway that their identifiers have in BiGG, VMH, KEGG or MetaCyc, so a group may be only a fragment of its pathway.

1. Maleate cis-trans-isomerase, EC 5.2.1.1
   Maleic acid <=> Fumarate  (cytoplasm)
   Genes: SCO2823

Subsystem: Aromatic Compounds Degradation, Nicotinic acid pathway